EC 5.1.3.36: heparosan-glucuronate 5-epimerase (BRENDA)
Reaction: [heparosan]-D-glucuronate = [acharan]-L-iduronate
Class: Isomerases > Racemases and epimerases > Acting on carbohydrates and derivatives
Synonyms: HG-5epi

Protein:
- A0A0C6EX43; Lissachatina fulica [Mochizuki 2015]

Natural substrates and products:
- [heparosan]-D-glucuronate -> [heparosan]-L-iduronate (it is suggested that the enzyme participates in the biosynthetic pathway of acharan sulfate); Lissachatina fulica [Mochizuki 2015]

Substrates and products:
- [heparosan]-D-glucuronate -> [heparosan]-L-iduronate (no activity with [heparosan]-N-sulfate D-glucuronate. At equilibrium of the epimerization, the proportion of IdoA in the reaction product reaches up to 30% of total hexuronic acid); Lissachatina fulica [Mochizuki 2015]

Inhibitors (-):
- CaCl2; Lissachatina fulica [Mochizuki 2015]
- CHAPS (0.1%, completely abolishes activity); Lissachatina fulica [Mochizuki 2015]
- MgCl2; Lissachatina fulica [Mochizuki 2015]
- MnCl2; Lissachatina fulica [Mochizuki 2015]
- NaCl; Lissachatina fulica [Mochizuki 2015]
- sodium deoxycholate; Lissachatina fulica [Mochizuki 2015]

Subunits:
- x * 75000, SDS-PAGE; Lissachatina fulica [Mochizuki 2015]

Molecular weight:
- 75000 Da (x * 75000, SDS-PAGE); Lissachatina fulica [Mochizuki 2015]

pH optimum:
- 6; Lissachatina fulica [Mochizuki 2015]

pH range:
- 5.5-7 (pH 5.0: about 50% of maximal activity, pH 7.0: about 40% of maximal activity); Lissachatina fulica [Mochizuki 2015]

Temperature optimum:
- 30 °C (assay at); Lissachatina fulica [Mochizuki 2015]

Thermal stability:
- 35 °C (unstable above); Lissachatina fulica [Mochizuki 2015]

Cloning:
- expressed in insect cells; Lissachatina fulica [Mochizuki 2015]

Names used:
- HG-5epi; Lissachatina fulica [Mochizuki 2015]

References:
[Mochizuki 2015] Mochizuki, H.; Yamagishi, K.; Suzuki, K.; Kim, Y.S.; Kimata, K. Heparosan-glucuronate 5-epimerase: molecular cloning and characterization of a novel enzyme (2015), Glycobiology, 25, 735-744.